# uncharacterized protein
KEGG ortholog K09925

Genes in model organisms:
  Escherichia coli K-12 MG1655: cbrC
  Mycobacterium tuberculosis H37Rv: Rv2295
  Pseudomonas aeruginosa PAO1: PA1536
